MNXR191215: nitric-oxide:ferricytochrome-c2 oxidoreductase

Reaction: nitrite + 2 H(+) + a reduced cytochrome c2 = nitric oxide + an oxidized cytochrome c2 + H2O
Mass and charge balanced.
Compounds:
- nitrite (MNXM107; chebi:16301), NO2, charge -1, SMILES O=N[O-]
- H(+) (MNXM1; mnx:PROTON), H, charge 1, SMILES [H+]
- a reduced cytochrome c2 (MNXM5156; metacycM:Reduced-cytochromes-c2), C34H32FeN4O4S2*2, charge -2, SMILES [*]SC(C)C1=C(C)C2=CC3=C(C(C)S[*])C(C)=C4C=C5C(C)=C(CCC(=O)[O-])C6=[N+]5[Fe-2]5(N7C(=CC1=[N+]25)C(C)=C(CCC(=O)[O-])C7=C6)N43
- nitric oxide (MNXM1107902; chebi:16480), NO, charge 0, SMILES [N]=O
- an oxidized cytochrome c2 (MNXM5155; metacycM:Oxidized-cytochromes-c2), C34H32FeN4O4S2*2, charge -1, SMILES [*]SC(C)C1=C(C)C2=CC3=C(C(C)S[*])C(C)=C4C=C5C(C)=C(CCC(=O)[O-])C6=[N+]5[Fe-]5(N7C(=CC1=[N+]25)C(C)=C(CCC(=O)[O-])C7=C6)N43
- H2O (WATER; mnx:WATER), H2O, charge 0, SMILES [H]O[H]
EC numbers: 1.7.2.1 (nitrite reductase (NO-forming))

The same reaction in each source database:
- KEGG R00784 (nitric-oxide:ferricytochrome-c2 oxidoreductase): Nitric oxide + H2O + Ferricytochrome c2 <=> Nitrite + Ferrocytochrome c2 + H+
- ModelSEED rxn05889 (nitric-oxide:ferricytochrome-c2 oxidoreductase; R00784): H2O + NO + Ferricytochrome c2 = 2 H+ + Nitrite + Ferrocytochrome c2
